Increase, Inflammation leads to Increased, Invasion
Key event relationship 2573, AOP-Wiki
Upstream event: Increase, Inflammation
Downstream event: Increased, Invasion

Taxa (evidence): Homo sapiens (high)
Life stages: Adult (high)
Sex: Mixed (high)

Part of:
- Activation of the AhR leading to metastatic breast cancer (AOP 439)

Description:
Increased inflammation is intricately linked to various processes that can promote and facilitate cell invasion, particularly in the context of cancer (Hanahan) :
- Release of Pro-Inflammatory Cytokines (Hanahan): Inflammatory cells, such as macrophages and neutrophils, release pro-inflammatory cytokines (e.g., interleukin-6, tumor necrosis factor-alpha). These cytokines can activate signaling pathways that promote cell survival, proliferation, and migration. Pro-inflammatory cytokines can induce the expression of matrix metalloproteinases (MMPs), enzymes that degrade the extracellular matrix (ECM). ECM degradation is a crucial step for cancer cells to invade surrounding tissues (Lee, Manicone).
- Recruitment of Immune Cells: Inflammation leads to the recruitment of immune cells to the site of inflammation. These cells release various factors that create an environment conducive to cell invasion. Tumor-associated macrophages (TAMs), for example, can release growth factors and cytokines that stimulate cancer cell invasion (Pan, Lin).
- Angiogenesis: Inflammatory cells release molecules like epidermal growth factor (EGF) and vascular endothelial growth factor (VEGF) stimulate cell proliferation and migration, potentially promoting invasion (Shaik).
- Epithelial-Mesenchymal Transition (EMT): Inflammatory signals can induce EMT, a process where cancer cells acquire mesenchymal characteristics, including increased motility and invasiveness. During EMT, cancer cells lose their cell-cell adhesion properties and gain the ability to invade surrounding tissues and enter the bloodstream (Suarez, Lopze).
- Activation of Nuclear Factor-kappa B (NF-κB): NF-κB is a transcription factor that plays a central role in inflammatory responses. It regulates the expression of genes involved in cell survival, proliferation, and inflammation. NF-κB activation in cancer cells can enhance their invasive potential by promoting the expression of genes associated with invasion and metastasis (Liu, Zhang)).
- Acitvation COX 2 : The mechanism of action of COX-2 are consensual. COX-2 promotes cell invasion through upregulation of MMPs (notably 2 and 9) (Takahashi et al., 1999 Oct 22, Sivula et al., 2005 Feb, Larkins et al., 2006 Jul). Moreover, COX-2 could also activate the urokinase plasminogen activator (uPA) which degrades the basal membrane of epithelia (Singh et al., 2005 May, Takahashi et al., 1999 Oct 22, Larkins et al., 2006 Jul, Guyton et al., 2000 Mar).
- Interaction with Stromal Cells: Inflammatory signals can influence the interactions between cancer cells and stromal cells in the tumor microenvironment. Fibroblasts, for example, can be activated by inflammation to secrete factors that enhance tumor cell invasion and migration (Davidson).

Biological plausibility:
- Molecular and cellular evidence: Inflammatory mediators like cytokines activate signaling pathways like NF-κB, MAPK, and PI3K/Akt, promoting cell proliferation, survival, migration, and invasion (Karin, Hanahan). These pathways can upregulate the expression of genes involved in cell movement and matrix degradation, facilitating invasion. Inflammatory stimuli can induce the production of MMPs, enzymes that break down extracellular matrix (ECM) components. Degradation of ECM creates pathways for cells to migrate and invade surrounding tissues (Whiteside). COX-2 is expressed at higher levels in triple negative invasive breast cancers than in less aggressive ER-positive cancers (Gilhooly and Rose, 1999 Aug, Liu and Rose, 1996 Nov 15). COX-2 catalyzes the conversion of arachidonic acid into prostaglandin H2, a pro-inflammatory factor, and is therefore considered as a prognosis factor in breast cancer (Ristimäki et al., 2002 Feb 1, Parrett et al., 1997 Mar). Transfection with COX-2 triple negative MDA-MB-435 cells increased cell migration 2-fold compared to control cells in a transwell-Matrigel® assay. Antagonism of COX-2 through an inhibitor (NS-398) reversed this action in a dose-dependent way (Singh et al., 2005 May).
- In vitro studies: Studies using cell lines have shown that exposure to inflammatory mediators can directly increase the invasive potential of cancer cells (Kumar). This can be assessed through assays measuring cell migration and invasion through ECM barriers in vitro.
- Ex vivo studies: Studies using organotypic cultures or tissue explants have demonstrated that inflammatory stimuli can enhance the invasive properties of cells within their native tissue environment (Park). This provides a more realistic context compared to isolated cell lines. In vivo, the use of anti-inflammatory treatments such as celecoxib (COX-2 inhibitor) can reduce tumor growth and spread (Harris et al., 2000 Apr 15).
- In vivo models: Studies in animal models, like mice, have shown that suppressing inflammation using drugs or genetic manipulations can lead to reduced tumor growth and invasion (Bakin). These models allow for investigation of the complex interplay between inflammation and invasion in a whole organism.
- Clinical observations: Correlations between chronic inflammation and cancer risk: Although not directly demonstrating causality, epidemiological studies have observed associations between chronic inflammatory conditions and increased risk of certain cancers . This suggests a potential link between long-term inflammation and the development of invasive cancers (Schottenfeld). Epidemiologic evidence suggests that inflammatory breast cancers have the worse prognosis. Indeed, the median overall survival of patients with inflammatory breast cancer compared with those with non-inflammatory breast cancer tumors is 4.75 years versus 13.40 years for stage III disease and 2.27 years versus 3.40 years for stage IV disease (Schlichting et al., 2012 Aug, Fouad et al., 2017 Apr).

Empirical evidence:
In the specific setting of AhR activation, only 2 studies showed the continuum between AhR activation – increased inflammation – increased invasion (Miller et al., 2005, Yamashita et al., 2018 May 1).
- In vivo models: Studies using various tumor models in mice have shown that suppressing inflammation can lead to reduced tumor growth and invasion. For instance, studies using COX-2 inhibitors (drugs that block an inflammatory enzyme) observed decreased tumor invasion and metastasis in mouse models of breast and colon cancer (Bakin, Soriano). Studies investigating specific cell types involved in inflammation have also provided evidence. Depleting myeloid-derived suppressor cells (MDSCs), a type of immune cell involved in chronic inflammation, has been shown to reduce tumor invasion and metastasis in mouse models of cancer (Condamine).
- Ex vivo studies: Studies utilizing organotypic cultures, which involve culturing tissue slices under controlled conditions, have shown that inflammatory stimuli can directly promote cell invasion. For example, exposing human oral epithelial cells to inflammatory cytokines like IL-1β has been shown to increase their invasive potential (Park). While limitations exist with cell line studies, they can offer insights. Studies using various cancer cell lines have demonstrated that exposure to inflammatory mediators can activate pathways associated with increased cell motility and invasion (Kumar).
- Clinical data: While not directly demonstrating causation, correlational studies in humans have shown associations between chronic inflammation and increased cancer risk (Schottenfeld). This suggests a potential link between inflammation and the invasive potential of cancer cells.

Uncertainties and inconsistencies:
- Causality vs. correlation: While epidemiological studies show associations between chronic inflammation and cancer risk, this doesn't necessarily prove causation. Other factors might contribute to both inflammation and cancer development, making it difficult to establish a direct cause-and-effect relationship (Schottenfeld)
- Diverse roles of inflammation: Inflammation can play both pro-tumorigenic and anti-tumorigenic roles depending on the specific context and cell types involved (Mantovani). Acute inflammation can be beneficial for tissue repair, while chronic inflammation can promote cancer progression. Understanding the specific inflammatory response and its effects on different cells is crucial.
- Heterogeneity of cancer and inflammation: Cancers are highly heterogeneous, meaning they can display diverse behaviors and responses to inflammation. Similarly, the specific types and duration of inflammatory responses can vary greatly. This makes it challenging to establish a universal link between all types of inflammation and all types of cancer invasion.
- Limitations of animal models: While animal models provide valuable insights, they may not always fully recapitulate the complexities of human cancer and inflammation (Mantovani). Additionally, ethical considerations limit the extent to which specific aspects of inflammation can be manipulated in humans for direct investigation.
- Challenges in targeting inflammation for cancer therapy: Targeting the inflammatory microenvironment in cancer remains challenging. Broadly suppressing inflammation could have unintended consequences and potentially harm healthy tissues. Developing targeted therapies that specifically modulate specific aspects of the inflammatory response associated with increased invasion is an ongoing area of research (Alllavena).

Taxonomic applicability:
Human
Mice

References:
Miller ME, Holloway AC, Foster WG. Benzo-[a]-pyrene increases invasion in MDA-MB-231 breast cancer cells via increased COX-II expression and prostaglandin E2 (PGE2) output. Clin Exp Metastasis. 2005;22(2):149–56.
57. Belguise K, Guo S, Yang S, Rogers AE, Seldin DC, Sherr DH, et al. Green tea polyphenols reverse cooperation between c-Rel and CK2 that induces the aryl hydrocarbon receptor, slug, and an invasive phenotype. Cancer Res. 2007 Dec 15;67(24):11742–50.
58. Pontillo CA, Rojas P, Chiappini F, Sequeira G, Cocca C, Crocci M, et al. Action of hexachlorobenzene on tumor growth and metastasis in different experimental models. Toxicol Appl Pharmacol. 2013 May 1;268(3):331–42.
59. Yamashita N, Saito N, Zhao S, Terai K, Hiruta N, Park Y, et al. Heregulin-induced cell migration is promoted by aryl hydrocarbon receptor in HER2-overexpressing breast cancer cells. Exp Cell Res. 2018 May 1;366(1):34–40.
60. Miret N, Zappia CD, Altamirano G, Pontillo C, Zárate L, Gómez A, et al. AhR ligands reactivate LINE-1 retrotransposon in triple-negative breast cancer cells MDA-MB-231 and non-tumorigenic mammary epithelial cells NMuMG. Biochem Pharmacol. 2020 May;175:113904.
61. Degner SC, Papoutsis AJ, Selmin O, Romagnolo DF. Targeting of aryl hydrocarbon receptor-mediated activation of cyclooxygenase-2 expression by the indole-3-carbinol metabolite 3,3’-diindolylmethane in breast cancer cells. J Nutr. 2009 Jan;139(1):26–32.
62. Vogel CFA, Li W, Wu D, Miller JK, Sweeney C, Lazennec G, et al. Interaction of aryl hydrocarbon receptor and NF-κB subunit RelB in breast cancer is associated with interleukin-8 overexpression. Arch Biochem Biophys. 2011 Aug 1;512(1):78–86.
63. Kolasa E, Houlbert N, Balaguer P, Fardel O. AhR- and NF-κB-dependent induction of interleukin-6 by co-exposure to the environmental contaminant benzanthracene and the cytokine tumor necrosis factor-α in human mammary MCF-7 cells. Chem Biol Interact. 2013 Apr 25;203(2):391–400.
64. Vacher S, Castagnet P, Chemlali W, Lallemand F, Meseure D, Pocard M, et al. High AHR expression in breast tumors correlates with expression of genes from several signaling pathways namely inflammation and endogenous tryptophan metabolism. PloS One. 2018;13(1):e0190619.
65. Malik D-E-S, David RM, Gooderham NJ. Interleukin-6 selectively induces drug metabolism to potentiate the genotoxicity of dietary carcinogens in mammary cells. Arch Toxicol. 2019 Oct;93(10):3005–20.
66. Jönsson ME, Kubota A, Timme-Laragy AR, Woodin B, Stegeman JJ. Ahr2-dependence of PCB126 effects on the swim bladder in relation to expression of CYP1 and cox-2 genes in developing zebrafish. Toxicol Appl Pharmacol. 2012 Dec 1;265(2):166–74.
67. Degner SC, Kemp MQ, Hockings JK, Romagnolo DF. Cyclooxygenase-2 promoter activation by the aromatic hydrocarbon receptor in breast cancer mcf-7 cells: repressive effects of conjugated linoleic acid. Nutr Cancer. 2007;59(2):248–57.
68. Gilhooly EM, Rose DP. The association between a mutated ras gene and cyclooxygenase-2 expression in human breast cancer cell lines. Int J Oncol. 1999 Aug;15(2):267–70.
69. Liu XH, Rose DP. Differential expression and regulation of cyclooxygenase-1 and -2 in two human breast cancer cell lines. Cancer Res. 1996 Nov 15;56(22):5125–7.
70. Ristimäki A, Sivula A, Lundin J, Lundin M, Salminen T, Haglund C, et al. Prognostic significance of elevated cyclooxygenase-2 expression in breast cancer. Cancer Res. 2002 Feb 1;62(3):632–5.
71. Parrett M, Harris R, Joarder F, Ross M, Clausen K, Robertson F. Cyclooxygenase-2 gene expression in human breast cancer. Int J Oncol. 1997 Mar;10(3):503–7.
72. Singh B, Berry JA, Shoher A, Ramakrishnan V, Lucci A. COX-2 overexpression increases motility and invasion of breast cancer cells. Int J Oncol. 2005 May;26(5):1393–9.
73. Harris RE, Alshafie GA, Abou-Issa H, Seibert K. Chemoprevention of breast cancer in rats by celecoxib, a cyclooxygenase 2 inhibitor. Cancer Res. 2000 Apr 15;60(8):2101–3.
74. Schlichting JA, Soliman AS, Schairer C, Schottenfeld D, Merajver SD. Inflammatory and non-inflammatory breast cancer survival by socioeconomic position in the Surveillance, Epidemiology, and End Results database, 1990-2008. Breast Cancer Res Treat. 2012 Aug;134(3):1257–68.
75. Fouad TM, Barrera AMG, Reuben JM, Lucci A, Woodward WA, Stauder MC, et al. Inflammatory breast cancer: a proposed conceptual shift in the UICC-AJCC TNM staging system. Lancet Oncol. 2017 Apr;18(4):e228–32.
76. Takahashi Y, Kawahara F, Noguchi M, Miwa K, Sato H, Seiki M, et al. Activation of matrix metalloproteinase-2 in human breast cancer cells overexpressing cyclooxygenase-1 or -2. FEBS Lett. 1999 Oct 22;460(1):145–8.
77. Sivula A, Talvensaari-Mattila A, Lundin J, Joensuu H, Haglund C, Ristimäki A, et al. Association of cyclooxygenase-2 and matrix metalloproteinase-2 expression in human breast cancer. Breast Cancer Res Treat. 2005 Feb;89(3):215–20.
78. Larkins TL, Nowell M, Singh S, Sanford GL. Inhibition of cyclooxygenase-2 decreases breast cancer cell motility, invasion and matrix metalloproteinase expression. BMC Cancer. 2006 Jul 10;6:181.
79. Guyton DP, Evans DM, Sloan-Stakleff KD. Urokinase Plasminogen Activator Receptor (uPAR): A Potential Indicator of Invasion for In Situ Breast Cancer. Breast J. 2000 Mar;6(2):130–6.
Mantovani, A., et al. (2017). The yin-yang of inflammation in cancer. Immunity, 46(1), 16-22.
Mantovani, A., et al. (2019). Tumor-associated macrophages: potential targets for therapy. Trends in Immunology, 40(11), 740-752. https://pubmed.ncbi.nlm.nih.gov/31520593/
Allavena, P., et al. (2016. Novel therapeutic strategies to target the inflammatory microenvironment in cancer. Annals of Oncology, 27(8), iii1-iii10. https://pubmed.ncbi.nlm.nih.gov/27337594/
Karin, M., & Greten, F. R. (2005). ONCOGENE MODELS: NF-κB in inflammation and cancer. Science, 308(5721), 1086-1090.
Hanahan, D., & Weinberg, R. A. (2011). Hallmarks of cancer: The next generation. Cell, 144(5), 646-674. https://www.ncbi.nlm.nih.gov/pmc/articles/PMC5446472/
Whiteside, T. L. (2009). The role of inflammation in cancer. Apoptosis, 14(6), 718-724. https://www.ncbi.nlm.nih.gov/pmc/articles/PMC6704802/
Bakin, A. V., et al. (2000). Cyclooxygenase-2 expression in human esophageal cancer. The American Journal of Gastroenterology, 95(8), 2136-2141.
Soriano, A. H., et al. (2001). Celecoxib, a specific cyclooxygenase-2 inhibitor, in combination with FOLFOX-4 chemotherapy for advanced colorectal cancer. Journal of Clinical Oncology, 19(14), 3418-3425.
Condamine, T., et al. (2016). ELA-II pathway inhibition combined with platinum-based chemotherapy enhances survival in preclinical models of metastatic breast cancer. Cancer Immunology, Research, 4(2), 183-192. [https://pubmed.ncbi.nlm.nih.gov/26810606/]
Park, H. J., et al. (2010). IL-1β enhances the invasive potential of human oral epithelial cells through the activation of FAK and MMP-9. Journal of Dental Research, 89(8), 835-840.
Kumar, D., et al. (2010). NF-κB signaling in breast cancer: Potential targets for therapeutic intervention. Biochimica et Biophysica Acta (BBA) - Molecular Basis of Disease, 1805(2), 2489-2503. [https://pubmed.ncbi.nlm.nih.gov/20144685/]
Schottenfeld, D., & Beebe-Wood, L. (2012. Chronic inflammation and cancer prevention: A bird's-eye view. Nature Reviews Cancer, 12(3), 189-201. [https://pubmed.ncbi.nlm.nih.gov/22273994/]
Davidson, S., Coles, M., Thomas, T. et al. Fibroblasts as immune regulators in infection, inflammation and cancer. Nat Rev Immunol 21, 704–717 (2021). https://doi.org/10.1038/s41577-021-00540-z
Zhang T, Ma C, Zhang Z, Zhang H, Hu H. NF-κB signaling in inflammation and cancer. MedComm (2020). 2021 Dec 16;2(4):618-653. doi: 10.1002/mco2.104. PMID: 34977871; PMCID: PMC8706767.
Liu, T., Zhang, L., Joo, D. et al. NF-κB signaling in inflammation. Sig Transduct Target Ther 2, 17023 (2017). https://doi.org/10.1038/sigtrans.2017.23
López-Novoa JM, Nieto MA. Inflammation and EMT: an alliance towards organ fibrosis and cancer progression. EMBO Mol Med. 2009 Sep;1(6-7):303-14. doi: 10.1002/emmm.200900043. PMID: 20049734; PMCID: PMC3378143.
Suarez-Carmona M, Lesage J, Cataldo D, Gilles C. EMT and inflammation: inseparable actors of cancer progression. Mol Oncol. 2017 Jul;11(7):805-823. doi: 10.1002/1878-0261.12095. Epub 2017 Jun 26. PMID: 28599100; PMCID: PMC5496491.
Shaik-Dasthagirisaheb YB, Varvara G, Murmura G, Saggini A, Potalivo G, Caraffa A, Antinolfi P, Tete' S, Tripodi D, Conti F, Cianchetti E, Toniato E, Rosati M, Conti P, Speranza L, Pantalone A, Saggini R, Theoharides TC, Pandolfi F. Vascular endothelial growth factor (VEGF), mast cells and inflammation. Int J Immunopathol Pharmacol. 2013 Apr-Jun;26(2):327-35. doi: 10.1177/039463201302600206. PMID: 23755748.
Lin, Y., Xu, J. & Lan, H. Tumor-associated macrophages in tumor metastasis: biological roles and clinical therapeutic applications. J Hematol Oncol 12, 76 (2019). https://doi.org/10.1186/s13045-019-0760-3
Pan Y, Yu Y, Wang X, Zhang T. Tumor-Associated Macrophages in Tumor Immunity. Front Immunol. 2020 Dec 3;11:583084. doi: 10.3389/fimmu.2020.583084. Erratum in: Front Immunol. 2021 Dec 10;12:775758. PMID: 33365025; PMCID: PMC7751482.
Lee HS, Kim WJ. The Role of Matrix Metalloproteinase in Inflammation with a Focus on Infectious Diseases. Int J Mol Sci. 2022 Sep 11;23(18):10546. doi: 10.3390/ijms231810546. PMID: 36142454; PMCID: PMC9500641.
Manicone AM, McGuire JK. Matrix metalloproteinases as modulators of inflammation. Semin Cell Dev Biol. 2008 Feb;19(1):34-41. doi: 10.1016/j.semcdb.2007.07.003. Epub 2007 Jul 10. PMID: 17707664; PMCID: PMC2235912.
Hanahan, D., & Weinberg, R. A. (2011). Hallmarks of cancer: The next generation. Cell, 144(5), 646-674. https://www.ncbi.nlm.nih.gov/pmc/articles/PMC5446472/
David-Stirn, N., et al. (2018). Stromalepithelial crosstalk in cancer progression. Nature Reviews Cancer, 18(3), 199-210. https://www.ncbi.nlm.nih.gov/pmc/articles/PMC3855375/
Whiteside, T. L. (2009). The role of inflammation in cancer. Apoptosis, 14(6), 718-724. https://www.ncbi.nlm.nih.gov/pmc/articles/PMC6704802/